One subsystem of STM_v1_0, a genome-scale metabolic model of Salmonella enterica subsp. enterica serovar Typhimurium str. LT2: 44 reactions and 39 genes.

- N2-Acetyl-L-ornithine + H2O -> Acetate + Ornithine in the cytosol. Acetylornithine deacetylase (EC 3.5.1.16, 3.5.1.14), encoded by argE [STM4120]. Rhea 15941, 15942; KEGG R00669; MetaNetX MNXR95377.
- H+ + Ornithine -> CO2 + Putrescine in the cytosol. Ornithine Decarboxylase (EC 4.1.1.17), encoded by speC [STM3114] or speF [STM0701]. Rhea 22964, 22967; KEGG R00670; MetaNetX MNXR102209.
- 2-Oxoglutarate + Putrescine -> 4-Aminobutanal + L-Glutamate in the cytosol. Putrescine Transaminase (EC 2.6.1.29, 2.6.1.82), encoded by oat [STM3218]. Rhea 23817, 23819; KEGG R01155; MetaNetX MNXR103337.
- 4-Aminobutanal + H2O + NAD+ -> 4-Aminobutanoate + 2 H+ + NADH in the cytosol. Aminobutyraldehyde dehydrogenase (EC 1.2.1.19, 1.2.1.3, 1.2.1.-), encoded by ydcW [STM1597]. Rhea 19108, 19105; KEGG R02549; MetaNetX MNXR95191.
- 4-Aminobutanoate + 2-Oxoglutarate -> L-Glutamate + Succinic semialdehyde in the cytosol. 4-aminobutyrate transaminase (EC 2.6.1.19), encoded by gabT [STM2792]. Rhea 23353, 23352; KEGG R01648; MetaNetX MNXR95186.
- Acetyl-CoA + L-Glutamate -> N-Acetyl-L-glutamate + CoA + H+ in the cytosol. N-acetylglutamate synthase (EC 2.3.1.1), encoded by argA [STM2992]. Rhea 24295, 24292; KEGG R00259; MetaNetX MNXR95259.
- N-Acetyl-L-glutamate + ATP -> N-Acetyl-L-glutamyl 5-phosphate + ADP in the cytosol. Acetylglutamate kinase (EC 2.7.2.8), encoded by argB [STM4122]. Rhea 14632, 14631; KEGG R02649; MetaNetX MNXR95256.
- N-Acetyl-L-glutamate 5-semialdehyde + NADP+ + Phosphate <-> N-Acetyl-L-glutamyl 5-phosphate + H+ + NADPH in the cytosol. N-acetyl-g-glutamyl-phosphate reductase (EC 1.2.1.38), encoded by argC [STM4121]. Rhea 21590, 21591; KEGG R03443; MetaNetX MNXR95530.
- N2-Acetyl-L-ornithine + 2-Oxoglutarate <-> N-Acetyl-L-glutamate 5-semialdehyde + L-Glutamate in the cytosol. Acetylornithine transaminase (EC 2.6.1.11), encoded by argD [STM3468] or astC [STM1303]. Rhea 18051, 18050; KEGG R02283; MetaNetX MNXR95388.
- N-Acetyl-L-glutamate 5-semialdehyde + H2O -> Acetate + L-Glutamate 5-semialdehyde in the cytosol. N-acetylornithine deacetylase, encoded by argE [STM4120]. Rhea 30505, 30503; MetaNetX MNXR101860.
- L-Glutamate 5-semialdehyde -> 1-Pyrroline-5-carboxylate + H2O + H+ in the cytosol. L-glutamate 5-semialdehyde dehydratase (spontaneous), spontaneous (no gene). Rhea 28237, 28234; KEGG R03314; MetaNetX MNXR99897.
- 1-Pyrroline-5-carboxylate + 2 H2O + NAD+ -> L-Glutamate + H+ + NADH in the cytosol. 1-pyrroline-5-carboxylate dehydrogenase (EC 1.5.1.12, 1.2.1.88), encoded by putA [STM1124]. Rhea 16417, 16418; KEGG R00707; MetaNetX MNXR102301.
- ATP + L-Glutamate -> ADP + L-Glutamate 5-phosphate in the cytosol. Glutamate 5-kinase (EC 2.7.2.11), encoded by proB [STM0321]. Rhea 14878, 14880; KEGG R00239; MetaNetX MNXR100277.
- L-Glutamate 5-phosphate + H+ + NADPH -> L-Glutamate 5-semialdehyde + NADP+ + Phosphate in the cytosol. Glutamate-5-semialdehyde dehydrogenase (EC 1.2.1.41), encoded by proA [STM0322]. Rhea 19541, 19543; KEGG R03313; MetaNetX MNXR99896.
- 2-keto-4-methylthiobutyrate + L-Glutamate -> 2-Oxoglutarate + L-Methionine in the cytosol. 2-keto-4-methylthiobutyrate transamination (EC 2.6.1.57, 2.6.1.5), encoded by tyrB [STM4248]. Rhea 25799, 25797; KEGG R07396; MetaNetX MNXR95923.
- 2-Oxoglutarate + N2-Succinyl-L-ornithine -> L-Glutamate + N2-Succinyl-L-glutamate 5-semialdehyde in the cytosol. Succinylornithine transaminase (EC 2.6.1.81), encoded by astC [STM1303]. Rhea 16954, 16953; KEGG R04217; MetaNetX MNXR104477.
- H2O + NAD+ + N2-Succinyl-L-glutamate 5-semialdehyde -> 2 H+ + NADH + N2-Succinyl-L-glutamate in the cytosol. Succinylglutamic semialdehyde dehydrogenase (EC 1.2.1.71), encoded by astD [STM1305]. Rhea 10813, 10812; KEGG R05049; MetaNetX MNXR104368.
- H2O + N2-Succinyl-L-glutamate -> L-Glutamate + Succinate in the cytosol. Succinylglutamate desuccinylase (EC 3.5.1.96), encoded by astE [STM1307]. Rhea 15170, 15172; KEGG R00411; MetaNetX MNXR104362.
- 1-Pyrroline-5-carboxylate + 2 H+ + NADPH -> NADP+ + L-Proline in the cytosol. Pyrroline-5-carboxylate reductase (EC 1.5.1.2), encoded by proC [STM0386]. Rhea 14111, 14112; KEGG R01251; MetaNetX MNXR102302.
- FAD + L-Proline -> 1-Pyrroline-5-carboxylate + FADH2 + H+ in the cytosol. Proline dehydrogenase (EC 1.5.-.-, 1.5.99.8), encoded by putA [STM1124]. Rhea 26124, 26127; KEGG R10507; MetaNetX MNXR103187.
- H2O + NAD+ + Succinic semialdehyde -> 2 H+ + NADH + Succinate in the cytosol. Succinate-semialdehyde dehydrogenase (NAD) (EC 1.2.1.16, 1.2.1.24), no gene assigned. Rhea 13218, 13219; KEGG R00713; MetaNetX MNXR104540.
- H2O + NADP+ + Succinic semialdehyde -> 2 H+ + NADPH + Succinate in the cytosol. Succinate-semialdehyde dehydrogenase (NADP) (EC 1.2.1.79, 1.2.1.16), encoded by gabD [STM2791]. Rhea 13216, 13215; KEGG R00714; MetaNetX MNXR104541.
- S-Adenosylmethioninamine + Putrescine -> 5-Methylthioadenosine + H+ + Spermidine in the cytosol. Spermidine synthase (EC 2.5.1.16), encoded by speE [STM0166]. Rhea 12724, 12721; KEGG R01920; MetaNetX MNXR95860.
- 5-Methylthioadenosine + H2O -> 5-Methylthio-D-ribose + Adenine in the cytosol. Methylthioadenosine nucleosidase (EC 3.2.2.9, 3.2.2.16), encoded by pfs [STM0207]. Rhea 13620, 13619; KEGG R01401; MetaNetX MNXR101744.
- 5-Methylthio-D-ribose + ATP -> 5-Methylthio-5-deoxy-D-ribose 1-phosphate + ADP + H+ in the cytosol. 5-methylthioribose kinase (EC 2.7.1.100), no gene assigned. Rhea 22315, 22312; KEGG R04143; MetaNetX MNXR101760.
- 5-Methylthio-5-deoxy-D-ribose 1-phosphate <-> 5-Methylthio-5-deoxy-D-ribulose 1-phosphate in the cytosol. 5-methylthioribose-1-phosphate isomerase (EC 5.3.1.23), no gene assigned. Rhea 19991, 19992; KEGG R04420; MetaNetX MNXR101759.
- 5-Methylthio-5-deoxy-D-ribulose 1-phosphate -> 2,3-diketo-5-methylthio-1-phosphopentane + H2O in the cytosol. 5-Methylthio-5-deoxy-D-ribulose 1-phosphate dehydratase (EC 4.2.1.109), no gene assigned. Rhea 15550, 15549; KEGG R07392; MetaNetX MNXR125830.
- 2,3-diketo-5-methylthio-1-phosphopentane + H2O + O2 -> 2-keto-4-methylthiobutyrate + Formate + 2 H+ + Phosphate in the cytosol. 2,3-diketo-5-methylthio-1-phosphopentane degradation reaction, no gene assigned. Rhea 27925, 27922; MetaNetX MNXR126322.
- 2,3-diketo-5-methylthio-1-phosphopentane + 3 H2O + 2 NAD+ -> 2-keto-4-methylthiobutyrate + Formate + 4 H+ + 2 NADH + Phosphate in the cytosol. 2,3-diketo-5-methylthio-1-phosphopentane degradation reaction, no gene assigned. MetaNetX MNXR138248.
- ATP + Reduced glutathione + Spermidine -> ADP + Glutathionylspermidine + H+ + Phosphate in the cytosol. Glutathionylspermidine synthetase (EC 6.3.1.8, 6.3.1.9), encoded by gsp [STM3139]. Rhea 21272, 21273; KEGG R01917; MetaNetX MNXR100438.
- Glutathionylspermidine + H2O -> Reduced glutathione + Spermidine in the cytosol. Glutathionylspermidine amidase (EC 3.5.1.-, 3.5.1.78), encoded by gsp [STM3139]. Rhea 17175, 17173; KEGG R01918; MetaNetX MNXR100437.
- Acetyl-CoA + Spermidine -> N1-Acetylspermidine + CoA + H+ in the cytosol. Spermidine acetyltransferase (EC 2.3.1.57), encoded by speG [STM1502]. Rhea 28153, 28151; MetaNetX MNXR104491.
- Acetyl-CoA + Spermidine -> CoA + H+ + N8-Acetylspermidine in the cytosol. Spermidine acetyltransferase (N8) (EC 2.6.1.29, 2.3.1.57), encoded by speG [STM1502]. Rhea 28272, 28273; MetaNetX MNXR104492.
- Carbamoyl phosphate + Ornithine <-> L-Citrulline + H+ + Phosphate in the cytosol. Ornithine carbamoyltransferase (EC 2.1.3.3), encoded by argI [STM4469] or STM4465. Rhea 19514, 19516; KEGG R01398; MetaNetX MNXR102137.
- L-Aspartate + ATP + L-Citrulline -> AMP + N(omega)-(L-Arginino)succinate + H+ + Diphosphate in the cytosol. Argininosuccinate synthase (EC 6.3.4.5), encoded by argG [STM3290_S]. Rhea 10933, 10935; KEGG R01954; MetaNetX MNXR138060.
- N(omega)-(L-Arginino)succinate <-> L-Arginine + Fumarate in the cytosol. Argininosuccinate lyase (EC 4.3.2.1), encoded by argH [STM4123]. Rhea 24021, 24020; KEGG R01086; MetaNetX MNXR138059.
- L-Arginine + H+ -> Agmatine + CO2 in the cytosol. Arginine decarboxylase (EC 4.1.1.19), encoded by adi [STM4296] or speA [STM3086]. Rhea 17641, 17642; KEGG R00566; MetaNetX MNXR95940.
- Agmatine + H2O -> Putrescine + Urea in the cytosol. Agmatinase (EC 3.5.3.11), encoded by speB [STM3078]. Rhea 13929, 13931; KEGG R01157; MetaNetX MNXR95554.
- L-Arginine + Succinyl-CoA -> CoA + H+ + N2-Succinyl-L-arginine in the cytosol. Arginine succinyltransferase (EC 2.3.1.109), encoded by astA [STM1304]. Rhea 15185, 15187; KEGG R00832; MetaNetX MNXR96115.
- 2 H2O + 2 H+ + N2-Succinyl-L-arginine -> CO2 + 2 Ammonium + N2-Succinyl-L-ornithine in the cytosol. Succinylarginine dihydrolase (EC 3.5.3.23), encoded by astB [STM1306]. Rhea 19534, 19535; KEGG R04189; MetaNetX MNXR104239.
- S-Adenosyl-L-methionine + H+ -> S-Adenosylmethioninamine + CO2 in the cytosol. Adenosylmethionine decarboxylase (EC 4.1.1.50), encoded by speD [STM0165]. Rhea 15982, 15983; KEGG R00178; MetaNetX MNXR95455.
- H2O + L-Prolinylglycine -> Glycine + L-Proline in the cytosol. Aminopeptidase (pro-gly), encoded by pepB [STM2536] or pepA [STM4477] or pepD [STM0316] or pepN [STM1057]. Rhea 28802, 28799; MetaNetX MNXR95829.
- L-Arginine + H+ -> Agmatine + CO2 in the periplasm. Arginine decarboxylase (EC 4.1.1.19), encoded by speA [STM3086]. Rhea 17641, 17642; KEGG R00566; MetaNetX MNXR95940.
- 2 ATP + L-Glutamine + H2O + Bicarbonate -> 2 ADP + Carbamoyl phosphate + L-Glutamate + 2 H+ + Phosphate in the cytosol. Carbamoyl-phosphate synthase (glutamine-hydrolysing) (EC 6.3.5.5), encoded by carA [STM0066] and carB [STM0067]. Rhea 18635, 18633; KEGG R00575; MetaNetX MNXR96485.

Genes: argB, argA, argE, argD, astC, speD, speB, pepB, pepA, pepD, pepN, argC, adi, speA, argH, argG, gabT, ydcW, astA, carA, carB, proA, proB, gsp, pfs, speC, speF, putA, proC, oat, astB, astE, astD, speG, tyrB, speE, gabD, argI, STM4465

Subsystem: Arginine and Proline Metabolism